1,4-dihydroxy-2-naphthoate biosynthesis in Edwardsiella ictaluri (strain 93-146)

Class: Quinol/quinone metabolism

Sub-pathway: 1,4-dihydroxy-2-naphthoate from chorismate
Step 2 of 7: 2-succinyl-5-enolpyruvyl-6-hydroxy-3-cyclohexene-1-carboxylate synthase, gene menD (NT01EI_2650), UniProt C5B7I2, EC 2.2.1.9
  isochorismate + 2-oxoglutarate + H(+) = 5-enolpyruvoyl-6-hydroxy-2-succinyl-cyclohex-3-ene-1-carboxylate + CO2 [RHEA:25593]
  Cofactors: Mg(2+), Mn(2+), thiamine diphosphate
  Evidence for the pathway: by sequence model
Step 4 of 7: o-succinylbenzoate synthase, gene menC (NT01EI_2647), UniProt C5B7H9, EC 4.2.1.113
  (1R,6R)-6-hydroxy-2-succinyl-cyclohexa-2,4-diene-1-carboxylate = 2-succinylbenzoate + H2O [RHEA:10196]
  Cofactors: a divalent metal cation
  Function: Converts 2-succinyl-6-hydroxy-2,4-cyclohexadiene-1-carboxylate (SHCHC) to 2-succinylbenzoate (OSB).
  Evidence for the pathway: by sequence model
